Ortholog: (2E,6E)-hedycaryol/valerianol synthase
KEGG ortholog K23724
Symbol: TPS1
EC: 4.2.3.174, 4.2.3.204

Functional classification:
* KEGG Orthology (KO) > Not Included in Pathway or Brite > Unclassified: metabolism > Enzymes with EC numbers
* Enzymes > 4. Lyases > 4.2  Carbon-oxygen lyases > 4.2.3  Acting on phosphates > 4.2.3.174  (2E,6E)-hedycaryol synthase
* Enzymes > 4. Lyases > 4.2  Carbon-oxygen lyases > 4.2.3  Acting on phosphates > 4.2.3.204  valerianol synthase

References:
* Hattan J et al. Identification of a novel hedycaryol synthase gene isolated from Camellia brevistyla flowers and floral scent of Camellia cultivars. Planta 243:959-72 (2016) doi:10.1007/s00425-015-2454-6
* Hattan JI et al. Identification of novel sesquiterpene synthase genes that mediate the biosynthesis of valerianol, which was an unknown ingredient of tea. Sci Rep 8:12474 (2018) doi:10.1038/s41598-018-30653-w
